EC 1.14.14.40: phenylalanine N-monooxygenase

Reaction catalysed:
- L-phenylalanine + 2 reduced [NADPH--hemoprotein reductase] + 2 O2 = (E)-phenylacetaldehyde oxime + 2 oxidized [NADPH--hemoprotein reductase] + CO2 + 3 H2O + 2 H(+)
Other names: CYP79A2; CYP79D16; phenylalanine N-hydroxylase
Comments:
- This enzyme, found in plants, catalyzes two successive N-hydroxylations of L-phenylalanine, a committed step in the biosynthesis of benzylglucosinolate and the cyanogenic glucosides (R)-prunasin and (R)-amygdalin.
- The product of the two hydroxylations, N,N-dihydroxy-L-phenylalanine, is labile and undergoes dehydration followed by decarboxylation, producing an oxime.
- It is still not known whether the decarboxylation is spontaneous or catalyzed by the enzyme.
- Formerly EC 1.14.13.124 and EC 1.14.13.n1.
Class: Oxidoreductases (EC 1.-.-.-) > Acting on paired donors, with incorporation or reduction of molecular oxygen. The oxygen incorporated need not be derived from O2 (EC 1.14.-.-) > With reduced flavin or flavoprotein as one donor, and incorporation of one atom of oxygen (EC 1.14.14.-)
Rhea reactions: L-phenylalanine + 2 reduced [NADPH--hemoprotein reductase] + 2 O2 = (E)-phenylacetaldehyde oxime + 2 oxidized [NADPH--hemoprotein reductase] + CO2 + 3 H2O + 2 H(+) (RHEA:33263)
Cofactors recorded on its proteins: heme (3)
Pathways recorded on its proteins:
- Secondary metabolite biosynthesis; phenylglucosinolate biosynthesis (1)

Swiss-Prot proteins (3 in 3 organisms):
- Arabidopsis thaliana (Mouse-ear cress): CYP79A2 (Q9FLC8)
- Locusta migratoria (Migratory locust): CYP305M2 (A0A410UD22)
- Prunus mume (Japanese apricot) (Armeniaca mume): CYP79D16 (A0A068Q7V0)
